EC 2.7.8.47: teichoic acid ribitol-phosphate polymerase

Other names: Tar polymerase
Class: Transferases (EC 2.-.-.-) > Transferring phosphorus-containing groups (EC 2.7.-.-) > Transferases for other substituted phosphate groups (EC 2.7.8.-)
Reaction catalysed:
- 4-O-[1-D-ribitylphospho-(2R)-1-glycerylphospho]-N-acetyl-beta-D-mannosaminyl-(1->4)-N-acetyl-alpha-D-glucosaminyl di-trans,octa-cis-undecaprenyl diphosphate + n CDP-L-ribitol = 4-O-[(D-ribitylphospho)(n)-D-ribitylphospho-(2R)-glycerylphospho]-N-acetyl-beta-D-mannosaminyl-(1->4)-N-acetyl-alpha-D-glucosaminyl di-trans,octa-cis-undecaprenyl diphosphate + n CMP + n H(+)
Rhea reactions: 4-O-[1-D-ribitylphospho-(2R)-1-glycerylphospho]-N-acetyl-beta-D-mannosaminyl-(1->4)-N-acetyl-alpha-D-glucosaminyl di-trans,octa-cis-undecaprenyl diphosphate + n CDP-L-ribitol = 4-O-[(D-ribitylphospho)(n)-D-ribitylphospho-(2R)-glycerylphospho]-N-acetyl-beta-D-mannosaminyl-(1->4)-N-acetyl-alpha-D-glucosaminyl di-trans,octa-cis-undecaprenyl diphosphate + n CMP + n H(+) (RHEA:44668)
Comments:
- Involved in the biosynthesis of teichoic acid linkage units in the cell wall of Bacillus subtilis W23.
- This enzyme adds the 25-35 ribitol units to the linker molecule.
Pathways recorded on its proteins:
- Cell wall biogenesis; poly(ribitol phosphate) teichoic acid biosynthesis (1)

Swiss-Prot proteins (1 in 1 organisms):
- Bacillus spizizenii (strain ATCC 23059 / NRRL B-14472 / W23) (Bacillus subtilis subsp. spizizenii): tarL (Q8RKJ2)
